Protein: RBM28 (RNA binding motif protein 28)
Species: Homo sapiens
Database: PhosphoSitePlus regulatory sites
Protein type: Nucleolus; RNA splicing; RNA-binding
UniProt: Q9NW13

Modified sites with a known effect (1):
- S122 phosphorylation: RLIIRNLsFKCSEDD | domain RRM_1 | function: intracellular localization | PMID 34953860
